One subsystem of Published model iRS605_fixed, a genome-scale metabolic model of an organism that the file does not name: 1 reaction.
The model file names no subsystems; reactions are grouped by the subsystem or pathway that their identifiers have in BiGG, VMH, KEGG or MetaCyc, so a group may be only a fragment of its pathway.

reaction | equation | compartment | EC | gene rule | PMID
D-Fructose 1-phosphate D-glyceraldehyde-3-phosphate-lyase | D-Fructose 1-phosphate ⇌ Dihydroxyacetone phosphate + D-Glyceraldehyde | cytosol | 4.1.2.13 | - | -

Subsystem: Fructose and mannose metabolism